Salb-GEM: Butyrolactones Biosynthesis
Organism: Streptomyces albus J1074
3 reactions and 2 genes.
The model file names no subsystems; reactions are grouped by the subsystem or pathway that their identifiers have in BiGG, VMH, KEGG or MetaCyc, so a group may be only a fragment of its pathway.

reaction | equation | compartment | EC | gene rule | PMID
SCB15: Beta-keto-acid-CoA/ACP reductase | A-factor: (4R)-4-(hydroxymethyl)-3-(6-methylheptanoyl)oxolan-2-one + H+ + NADPH => NADP+ + SCB1: (3S,4R)-3-((R)-1-hydroxy-6-methylheptyl)-4-(hydroxymethyl)dihydrofuran-2(3H)-one | cytoplasm | - | XNR_0589 or XNR_5881 | -
SCB25: Beta-keto-acid-CoA/ACP reductase | (3S,4R)-4-(hydroxymethyl)-3-octanoyldihydrofuran-2(3H)-one + H+ + NADPH => NADP+ + SCB2: (3S,4R)-4-(hydroxymethyl)-3-((R)-1-hydroxyoctyl)dihydrofuran-2(3H)-one | cytoplasm | - | XNR_0589 or XNR_5881 | -
SCB35: Beta-keto-acid-CoA/ACP reductase | (3S,4R)-4-(hydroxymethyl)-3-(6-methyloctanoyl)dihydrofuran-2(3H)-one + H+ + NADPH => NADP+ + SCB3: (3S,4R)-3-((1R)-1-hydroxy-6-methyloctyl)-4-(hydroxymethyl)dihydrofuran-2(3H)-one | cytoplasm | - | XNR_0589 or XNR_5881 | -

Genes: XNR_0589, XNR_5881